Pathway figure: Molecular mechanism schematic diagram illustrating the recovery effect of tanshinone IIA on TOCPinduced ovarian dysfunction
Paper: Tanshinone IIA alleviates tri-ortho-cresyl phosphate-induced ovarian damage through Hippo signaling pathway activation in mice. Zhangqiang Ma, et al. J Ovarian Res. 2025;18(NA). PMC12032754, F9
Text mining of the figure suggests these Homo sapiens genes: YAP1, EPHB2, MAPK1, MAPK3, CRK, MAPK14, AIMP2, GRAP2, AHSA1, POLDIP2, MAPK11, MAPK12, MAPK13, TEAD1, TEAD2, TEAD3, TEAD4, CCN1, CCNA2, PPP3CA, CCN2

Caption: Molecular mechanism schematic diagram illustrating the recovery effect of tanshinone IIA on TOCPinduced ovarian dysfunction. TOCP induces ovarian apoptosis mediated by inhibiting the YAP phosphorylation, ultimately leading to ovarian dysfunction. Tanshinone IIA stimulates the YAP phosphorylation, causing its retention in the cytoplasm. Unphosphorylated YAP translocates to the nucleus and enhances the expression of downstream target genes CCN1 and CCN2. Upregulation of CCN2 promotes the phosphorylation of AKT, ERK1/2, and P38 signaling pathways, ultimately inhibiting ovarian apoptosis and reversing TOCP-induced ovarian dysfunction
